EC 2.3.1.277: 2-oxo-3-(phosphooxy)propyl 3-oxoalkanoate synthase (BRENDA)
MetaCyc pathways: A-factor gamma-butyrolactone biosynthesis; IM-2 type gamma-butyrolactones biosynthesis; virginiae butanolide type gamma-butyrolactones biosynthesis

Kato, J.; Funa, N.; Watanabe, H.; Ohnishi, Y.; Horinouchi, S. Biosynthesis of gamma-butyrolactone autoregulators that switch on secondary metabolism and morphological development in Streptomyces (2007), Proc. Natl. Acad. Sci. USA, 104, 2378-2383 .
Organisms: Streptomyces griseus
Protein: afsA (P18394), ATP7 (O13350) (ATP7 (O13350): P18394)
Natural substrates and products: a medium-chain 3-oxoacyl-[acyl-carrier protein] + glycerone phosphate; comment, then products: AfsA is the key enzyme for A factor biosynthesis 2-oxo-3-(phosphooxy)propyl 3-oxoalkanoate + a holo-[acyl-carrier protein]; a medium-chain 3-oxoacyl-[acyl-carrier protein] + glycerone phosphate; comment, then products: IFO13350 AfsA is the key enzyme for A factor biosynthesis 2-oxo-3-(phosphooxy)propyl 3-oxoalkanoate + a holo-[acyl-carrier protein]
Substrates and products: a medium-chain 3-oxoacyl-[acyl-carrier protein] + glycerone phosphate -> 2-oxo-3-(phosphooxy)propyl 3-oxoalkanoate + a holo-[acyl-carrier protein]; a medium-chain 3-oxoacyl-[acyl-carrier protein] + glycerone phosphate AfsA is the key enzyme for A factor biosynthesis; products: 2-oxo-3-(phosphooxy)propyl 3-oxoalkanoate + a holo-[acyl-carrier protein]; a medium-chain 3-oxoacyl-[acyl-carrier protein] + glycerone phosphate -> IFO13350 2-oxo-3-(phosphooxy)propyl 3-oxoalkanoate + a holo-[acyl-carrier protein]; a medium-chain 3-oxoacyl-[acyl-carrier protein] + glycerone phosphate AfsA is the key enzyme for A factor biosynthesis; products: IFO13350 2-oxo-3-(phosphooxy)propyl 3-oxoalkanoate + a holo-[acyl-carrier protein]
Metals and ions: no metals are required for the activity
Inhibitors (-): EDTA (5 mM) has no effect on the reaction
Subunits: monomer 1 * 37700, SDS-PAGE
Molecular weight: 37700 SDS-PAGE; 45400 gel filtration
Temperature optimum: 15
Cloning: expression in Escherichia coli
Names used: afsA
KM (mM): 0.2046 glycerone phosphate pH 7.5, 15°C
Temperature Range [°C]: 15 30 at 30°C, the activity decreases to 32% of that measured at 15°C, and almost no activity is detected at 35°C
kcat (1/s): 2 glycerone phosphate pH 7.5, 15°C
pH Optimum: 6.5 7.5 Trisx01HCl buffer; 7 8 sodium phosphate-citrate buffer

Horinouchi, S.; Suzuki, H.; Nishiyama, M.; Beppu, T. Nucleotide sequence and transcriptional analysis of the Streptomyces griseus gene (afsA) responsible for A-factor biosynthesis (1989), J. Bacteriol., 171, 1206-1210 .
Organisms: Streptomyces griseus
Protein: afsA (P18394)
Natural substrates and products: a medium-chain 3-oxoacyl-[acyl-carrier protein] + glycerone phosphate -> 2-oxo-3-(phosphooxy)propyl 3-oxoalkanoate + a holo-[acyl-carrier protein] (key enzyme for A-factor (2-isocapryloyl-3R-hydroxymethyl-y-butyrolactone) biosynthesis)
Substrates and products: a medium-chain 3-oxoacyl-[acyl-carrier protein] + glycerone phosphate -> 2-oxo-3-(phosphooxy)propyl 3-oxoalkanoate + a holo-[acyl-carrier protein]
Function: metabolism (key enzyme for A-factor (2-isocapryloyl-3R-hydroxymethyl-y-butyrolactone) biosynthesis)
Names used: afsA

Hsiao, N.; S๖ding, J.; Linke, D.; Lange, C.; Hertweck, C.; Wohlleben, W.; Takano, E. ScbA from Streptomyces coelicolor A3(2) has homology to fatty acid synthases and is able to synthesize gamma-butyrolactones (2007), Microbiology, 153, 1394-1404 .
Organisms: Streptomyces coelicolor, Streptomyces coelicolor A3(2)
Protein: scbA (Q7AKF0) [Streptomyces coelicolor, Streptomyces coelicolor A3(2)]
Natural substrates and products: a medium-chain 3-oxoacyl-[acyl-carrier protein] + glycerone phosphate -> 2-oxo-3-(phosphooxy)propyl 3-oxoalkanoate + a holo-[acyl-carrier protein] (the enzyme is involved in biosynthesis of gamma-butyrolactone) [Streptomyces coelicolor, Streptomyces coelicolor A3(2)]
Substrates and products: a medium-chain 3-oxoacyl-[acyl-carrier protein] + glycerone phosphate -> 2-oxo-3-(phosphooxy)propyl 3-oxoalkanoate + a holo-[acyl-carrier protein] [Streptomyces coelicolor, Streptomyces coelicolor A3(2)]
Function: the enzyme is involved in biosynthesis of gamma-butyrolactone [Streptomyces coelicolor]
Names used: scbA [Streptomyces coelicolor]

Lee, Y.; Kitani, S.; Nihira, T. Null mutation analysis of an afsA-family gene, barX, that is involved in biosynthesis of the gamma-butyrolactone autoregulator in Streptomyces virginiae (2010), Microbiology, 156, 206-210 .
Organisms: Streptomyces virginiae
Protein: barX (O24738)
Natural substrates and products: a medium-chain 3-oxoacyl-[acyl-carrier protein] + glycerone phosphate -> 2-oxo-3-(phosphooxy)propyl 3-oxoalkanoate + a holo-[acyl-carrier protein] (the enzyme is involved in biosynthesis of the gamma-butyrolactone autoregulator in Streptomyces virginiae)
Substrates and products: a medium-chain 3-oxoacyl-[acyl-carrier protein] + glycerone phosphate -> 2-oxo-3-(phosphooxy)propyl 3-oxoalkanoate + a holo-[acyl-carrier protein] (the enzyme is involved in biosynthesis of gamma-butyrolactone)
Function: metabolism (the enzyme is involved in biosynthesis of the gamma-butyrolactone autoregulator in Streptomyces virginiae)
Names used: barX